Dual function of TAK1
Context-based resolution of semantic conflicts in biological pathways. Seyeol Yoon, et al. BMC Med Inform Decis Mak. 2015;15(Suppl 1):S3-S3. PMC4461014, Figure 1

Dual function of TAK1. In mouse embryonic fibroblasts (MEFs), TAK1-TAB1 complex activates NF-κB signaling pathway to protect cells from apoptosis. However, in neutrophils, TAK1 binding prevents TAB1 from activating NF-κB signaling pathway, resulting in cell apoptosis.

Candidate Homo sapiens genes, from OCR of the figure and alias matching: TRAF6, TAB1, TAB2, TAB3
